A lipid-related gene of Arabidopsis thaliana (LIPID MAPS Proteome Database).

EC Number: 2.5.1.85
Summary: Encodes a geranyl diphosphate synthase. RNAi lines are dwarf. T-DNA knock-out lines are embryo lethal.
Catalytic Activity: Geranylgeranyl diphosphate + 5 isopentenyl diphosphate = 5 diphosphate + all-trans-nonaprenyl diphosphate. {ECO:0000269 PubMed:21220764}.
Cofactor: Name=Mg(2+); Xref=ChEBI:CHEBI:18420; Evidence={ECO:0000250}; Note=Binds 3 Mg(2+) ions per subunit. {ECO:0000250};
Disruption Phenotype: Embryo lethal. {ECO:0000269 PubMed:17877699, ECO:0000269 PubMed:21950843}.
Function: May be involved in the supply of solanesyl diphosphate for ubiquinone-9 biosynthesis in mitochondria. Synthesizes C25 to C45 medium / long-chain products depending on the type of substrate available. Can use geranyl diphosphate, farnesyl diphosphate or geranylgeranyl diphosphate as substrates, but not dimethylallyl diphosphate. {ECO:0000269 PubMed:11069698, ECO:0000269 PubMed:17877699, ECO:0000269 PubMed:21220764, ECO:0000269 PubMed:21950843}.
Similarity: Belongs to the FPP/GGPP synthase family. {ECO:0000305}.
Subcellular Location: Plastid, chloroplast. Mitochondrion.
Subunit: Homodimer. {ECO:0000269 PubMed:21220764}.
Tissue Specificity: Ubiquitous. Highest expression in seeds and shoot apical meristem. {ECO:0000269 PubMed:21950843}.
KEGG pathways: Biosynthesis of secondary metabolites; Metabolic pathways; Terpenoid backbone biosynthesis
GO function: all-trans-nonaprenyl-diphosphate synthase (geranylgeranyl-diphosphate specific) activity (IEA); metal ion binding (IEA); prenyltransferase activity (IDA); trans-octaprenyltranstransferase activity (IMP)
GO process: embryo development ending in seed dormancy (IMP); isoprenoid biosynthetic process (IEA); ubiquinone biosynthetic process (IMP)
GO component: chloroplast (IDA); mitochondrion (IDA); plastid (IDA)
Domains: Isoprenoid synthase domain; Polyprenyl synthetase; Polyprenyl synthetase-related

Name of this entry: GPS1, geranyl diphosphate synthase 1 (Arabidopsis thaliana).